Protein: MAPK10 (mitogen-activated protein kinase 10)
Species: Homo sapiens
Database: PhosphoSitePlus regulatory sites
Protein type: EC 2.7.11.24; KINASE; Kinase, protein; Protein kinase, CMGC; Protein kinase, Ser/Thr (non-receptor)
UniProt: P53779

Modified sites with a known effect (1):
- T221 phosphorylation: AGTSFMMtPYVVTRY | domain Pkinase | process: cell cycle regulation; apoptosis, inhibited | PMID 38383842
